A drug

Properties:
* Formula: C6H12O6
* Exact mass: 180.0634
* Mol weight: 180.16

Efficacy:
* Pharmaceutic aid (sweetener)

The drug described above: Tagatose (NF)
KEGG drug D09007

Cross-references:
* CAS: 87-81-0
* PubChem: 96025690
* PDB-CCD: TAG[PDBj]
* LigandBox: D09007
* J-GLOBAL: J9.874D
